Curated chemical-gene interactions, Comparative Toxicogenomics Database
Organism: Homo sapiens

Interactions in context:
- the compound inhibits the reaction [Tretinoin results in decreased phosphorylation of JUN protein] (PMID 16052510)

Compound: endothall (MeSH C100030)
